Curated chemical-gene interactions, Comparative Toxicogenomics Database
Organism: Cricetinae

Effects on cell and tissue processes:
- the compound results in increased lipid biosynthetic process, in Ear, Sebaceous Glands (PMID 6847239)

Compound: Androstenedione (MeSH D000735)
